MNXR152791: phosphoenolpyruvate:N-acetyl-D-mannosamine C-(1-carboxyvinyl)transferase (phosphate-hydrolysing, 2-carboxy-2-oxoethyl-forming)

Reaction: N-acetyl-D-mannosamine (MNXM1105881) + phosphoenolpyruvate (MNXM73) + H2O (WATER) = N-acetylneuraminate (MNXM1106046) + phosphate (MNXM9)
Mass and charge balanced.
Compounds:
- N-acetyl-D-mannosamine (MNXM1105881; chebi:63153), C8H15NO6, charge 0, SMILES CC(=O)N[C@@H]1C(O)O[C@H](CO)[C@@H](O)[C@@H]1O
- phosphoenolpyruvate (MNXM73; chebi:58702), C3H2O6P, charge -3, SMILES C=C(OP(=O)([O-])[O-])C(=O)[O-]
- H2O (WATER; mnx:WATER), H2O, charge 0, SMILES [H]O[H]
- N-acetylneuraminate (MNXM1106046; chebi:35418), C11H18NO9, charge -1, SMILES CC(=O)N[C@H]1[C@H]([C@H](O)[C@H](O)CO)OC(O)(C(=O)[O-])C[C@@H]1O
- phosphate (MNXM9; chebi:43474), HO4P, charge -2, SMILES [H]OP(=O)([O-])[O-]
EC numbers: 2.5.1.56 (N-acetylneuraminate synthase); 4.1.3.19 (Transferred entry: 2.5.1.56)

The same reaction in each source database:
- KEGG R01804 (phosphoenolpyruvate:N-acetyl-D-mannosamine C-(1-carboxyvinyl)transferase (phosphate-hydrolysing, 2-carboxy-2-oxoethyl-forming)): N-Acetylneuraminate + Orthophosphate <=> N-Acetyl-D-mannosamine + Phosphoenolpyruvate + H2O
- Rhea 19273: N-acetyl-D-mannosamine + phosphoenolpyruvate + H2O = N-acetylneuraminate + phosphate
- ModelSEED rxn01316 (phosphoenolpyruvate:N-acetyl-D-mannosamine C-(1-carboxyvinyl)transferase (phosphate-hydrolysing, 2-carboxy-2-oxoethyl-forming); N-Acetylneuraminate pyruvate-lyase; N-Acetylneuraminate pyruvate-lyase (pyruvate-phosphorylating); R01804): Phosphate + Neu5Ac = H2O + Phosphoenolpyruvate + N-Acetyl-D-mannosamine
